A compound

## Properties
Formula: C18H22O2
Exact mass: 270.162
Mol weight: 270.3661

The compound described above: Estra-1,3,5(10),6-tetraen-3,17beta-diol
KEGG compound C14590
Also called: 6-Dehydroestradiol

## Cross-references
CAS: 7291-41-0
PubChem: 17395590
ChEBI: 62850
NIKKAJI: J112.451J
